SNAPIN (Homo sapiens): relations recorded in Comparative Toxicogenomics Database
This database curates links between chemicals and genes. Its gene-to-gene pairs are inferred by rule, often only because both genes are linked to the same chemical, so the cited papers may not show a direct effect.

SNAPIN has its expression controlled by NAT10 [PMID 35877022]; PON1 [PMID 21673326]; PPARA [PMID 19710929].
SNAPIN has its state changed by OGA.
SNAPIN is affected by (-)-epigallocatechin 3-gallate [PMID 22079256]; 17beta-estradiol [PMID 23019147]; 3-methylcholanthrene [PMID 20348232]; CGP 52608 [PMID 28238834]; FR900359 [PMID 37730182]; Lactic Acid [PMID 30851411]; Resveratrol [PMID 23557933]; aristolochic acid A [PMID 33212167]; caffeine [PMID 35688186]; copper(II) sulfate [PMID 19549813]; cyclosporin A [PMID 25562108]; doxorubicin [PMID 29803840]; enzyme inhibitor [PMID 23301498]; hexadecanoic acid [PMID 28073184]; hydrogen peroxide [PMID 20044591]; ivermectin [PMID 32959892]; methylmercury chloride [PMID 28001369, 29261810]; nickel atom [PMID 23195993]; pirinixic acid [PMID 19710929]; potassium chromate [PMID 22079256]; valproic acid [PMID 25979313].
SNAPIN is in a complex with AHR; RORA.